Organism: Homo sapiens
Source: UniProt tissue, tissue

Members (44):
ACKR1, ADHFE1, ALDH9A1, ASS1, CA14, CDIPT, CHST13, CLEC4G, CYP26A1, DIP2B, EMILIN1, ENTPD5, FLT4, FMO1, FMO5, FZD4, GIPC2, HSD17B6, IL17RB, KLRF1, MS4A7, NAGS, NIPBL, NR4A1, NR5A2, P09565, PHLDA2, PKHD1, RAB6C, RDH16, RELN, RTP3, SATB2, SLAIN2, SLC22A10, SLC25A25, SLC38A4, SPHK1, STMN1, TARM1, TNFRSF21, TREM1, VKORC1, ZKSCAN4

Category: Adult liver